A human signalling or metabolic network element (an asterisk marks a variant)

[Definition]
MERTK -> ERK => SERCA2 -| CAMK2

[Steps]
1. MERTK activates ERK (MAPK1, MAPK3).
2. ERK induces expression of SERCA2 (ATP2A2).
3. SERCA2 inhibits CAMK2 (CAMK2A, CAMK2B, CAMK2D, CAMK2G).

[Genes]
  MERTK; MER proto-oncogene, tyrosine kinase (GeneID 10461)
  MAPK1; mitogen-activated protein kinase 1 (GeneID 5594)
  MAPK3; mitogen-activated protein kinase 3 (GeneID 5595)
  ATP2A2; ATPase sarcoplasmic/endoplasmic reticulum Ca2+ transporting 2 (GeneID 488)
  CAMK2A; calcium/calmodulin dependent protein kinase II alpha (GeneID 815)
  CAMK2B; calcium/calmodulin dependent protein kinase II beta (GeneID 816)
  CAMK2D; calcium/calmodulin dependent protein kinase II delta (GeneID 817)
  CAMK2G; calcium/calmodulin dependent protein kinase II gamma (GeneID 818)

Name of this network: Inactivation of CaMKII by inducing SERCA2
KEGG network element N01775, Homo sapiens
Type: Reference

[Network maps]
  Efferocytosis (nt06535)

[Pathways]
  Efferocytosis (hsa04148)

[References]
  Cai B et al. MerTK signaling in macrophages promotes the synthesis of inflammation resolution mediators by suppressing CaMKII activity. Sci Signal 11:11/549/eaar3721 (2018) doi:10.1126/scisignal.aar3721
  Zhang J et al. Mechanisms of efferocytosis in determining inflammation resolution: Therapeutic potential and the association with cardiovascular disease. Br J Pharmacol 179:5151-5171 (2022) doi:10.1111/bph.15939
